Organism: Homo sapiens
Source: DisGeNet, disease

Members (2):
1. ARSA, PSAP

Category: Metachromatic leukodystrophy, juvenile type